Reaction: 1-pentadecanoyl-sn-glycero-3-phosphocholine (MNXM60743) + R total 2 position (MNXM739609) = phosphatidylcholine(1+) (MNXM726687) + H2O (WATER)
Not balanced or not checked.
Compounds:
- 1-pentadecanoyl-sn-glycero-3-phosphocholine (MNXM60743; chebi:131924), C23H48NO7P, charge 0, SMILES CCCCCCCCCCCCCCC(=O)OC[C@@H](O)COP(=O)([O-])OCC[N+](C)(C)C
- R total 2 position (MNXM739609; biggM:Rtotal2), CO2*, charge -1, SMILES [*]C(=O)[O-]
- phosphatidylcholine(1+) (MNXM726687; chebi:49183), C10H19NO8P*2, charge 1, SMILES [*]C(=O)OCC(COP(=O)(O)OCC[N+](C)(C)C)OC([*])=O
- H2O (WATER; mnx:WATER), H2O, charge 0, SMILES [H]O[H]

The same reaction in each source database:
- BiGG: H+ + R total 2 position + 1-Pentadecanoylglycerophosphocholine, Sn1-Lpc (15:0) = H2O H2O + Phosphatidylcholine (homo sapiens)

Names: Formation of 1-Pentadecanoylglycerophosphocholine, Sn1-Lpc (15:0) by Phospholipase A2

Source identifiers: BiGG PCHOLN15_HSPLA2
MetaNetX MNXR160395
